Data on one enzyme class from the literature (BRENDA) (part 4 of 23)
Reaction: triacylglycerol + H2O = diacylglycerol + a carboxylate
Function in Mus musculus: physiological function (adipose TG lipase, ATGL, is the predominant TG lipase in adipose tissue and an important regulator of triacyglycerol degradation in skeletal muscle) [Watt 2009]; malfunction (ATGL-deficiency decreases the release of fatty acids from white adipose tissue by about 70% in response to isoproterenol treatment, and this decreased lipolytic rate results in substantially reduced plasma fatty acid levels in ATGL-KO mice. Moreover, ATGL deficient mice are extremely cold-sensitive. Upon fasting, they reduce their oxygen consumption and drop their body temperature, phenotype, overview) [Zimmermann 2009]; metabolism (ATGL selectively performs the first step in triacylglyceride hydrolysis resulting in the formation of diacylglyceride and free fatty acid. ATGL is important in the lipolysis, the coordinated catabolism of triacylglycerol stored in cellular lipid droplets, providing fatty acids, di-, and monoglycerides, besides the hormone sensitive lipase, and the lipid droplet binding proteins, perilipin, adipophilin, and Tip47, detailed pathway overview) [Zimmermann 2009]; malfunction (hepatic lipase deficiency reduces body fate stores and protects against diet-induced obesity) [Chiu 2010]; physiological function (hepatic lipase-mediated lipoprotein hydrolysis provides free fatty acids for energy, storage, and nutrient signaling and may play a role in energy homeostasis. The enzyme activity favors weight gain and obesity) [Chiu 2010]; physiological function (ATGL participates in basal lipolysis in adipocytes, whereas the role of HSl is minor. In the basal state ATGL is a major regulator of triacylglyceride storage in adipocytes and its effects are independent of Peri A expression. HSL expression does not affect lipid droplet size regardless of Peri A expression) [Miyoshi 2008]; metabolism (ATGL and HSl in lipolysis, overview) [Zechner 2009]; physiological function (mobilization of fatty acids from all fat depots depends on the activity of TG hydrolases. The physiological function of ATGL/CGI-58 is not restricted to adipose tissue but is also crucially important in many nonadipose tissues, detailed overview. ATGL activity may be associated with improved insulin sensitivity in mice and humans) [Zechner 2009]; malfunction (the absence of adipose triglyceride lipase has pleiotropic roles in mitochondrial function) [Kratky 2014]; malfunction (enzyme-deficient mice show an increased utilization of carbohydrates as an energy source, leading to improved glucose tolerance and insulin sensitivity. Enzyme-deficient male mice are fertile, whereas females lack the ability to suckle their offspring due to impaired milk production. Enzyme-deficient mice exhibit defective thermogenesis in brown adipose tissue. Enzyme-deficient macrophages accumulate triacylglycerol-rich lipid droplets resulting in altered cell morphology that resemble macrophage foam cells. ATGL deficiency attenuates the mRNA expression of the proinflammatory chemokine (C-X-C motif) ligand 1 (Gro1) and the release of interleukin-6 from macrophages. Enzyme deficiency limits adipose tissue macrophage accumulation during fasting) [Radovic 2012]
Expression in Mus musculus: up-regulated (rosiglitazone concomitantly promotes differentiation of pre-adipocytes to functional adipocytes and induces mRNA levels of ATGL. Peroxisome proliferator-activated receptor-gamma, PPARgamma, antagonist bisphenol A diglycidyl ether significantly abrogates the induction of mRNA, but not protein levels of ATGL by rosiglitazone in differentiated 3T3-L1 adipocytes) [Liu 2009]; down-regulated (low ATGL mRNA levels upon TNFalpha treatment. TNFalpha-mediated inhibition of PPARg reduces ATGL mRNA expression. TNFalpha suppresses the expression of a large number of adipose-specific genes, leading to an adipocyte dedifferentiation process) [Zechner 2009]; ATGL mRNA concentrations are markedly affected by nutritional status, and increase during fasting and decrease during refeeding [Zechner 2009]
Localisation in Mus musculus: endoplasmic reticulum [Dolinsky 2004]; lipid droplet [Dolinsky 2004]; microsome [Dolinsky 2004]; cytoplasm (mainly) [Watt 2009]; cytosol [Zimmermann 2009, Zechner 2009]; cytoplasm (ATGL and HSL are located mainly in the cytoplasm) [Miyoshi 2008]
Source tissue in Mus musculus: pancreas [Van Bennekum 2000]; adipocyte (hormone-sensitive lipase is negatively regulated by perilipin, lipolysis of storage triacylglycerides) [Dolinsky 2004]; heart [Dolinsky 2004]; kidney [Dolinsky 2004]; liver (regulation of enzyme expression, transcription factor binding, overview) [Dolinsky 2004]; no expression in brain, skeletal muscle, or spleen, tissue-specific functions, expression is developmentally regulated, detailed overview [Dolinsky 2004]; small intestine [Dolinsky 2004, Kratky 2014]; 3T3-L1 cell (adipocytes, enzyme expression during differentiation of adipocytes, maximal at day 8, overview) [Kershaw 2006]; adipose tissue (specific expression of ATGL) [Kershaw 2006]; expression analysis of ATGL and adiponutrin [Kershaw 2006]; endothelium [Goodman 2009]; alimentary canal [Kobayashi 2008]; blood plasma [Kobayashi 2008]; gastrointestinal tract [Kobayashi 2008]; adipose tissue (ATGL is the predominant TG lipase in adipose tissue) [Watt 2009]; skeletal muscle [Watt 2009, Kratky 2014]; 3T3-L1 cell [Zimmermann 2009, Liu 2009]; adipocyte [Zimmermann 2009, Chiu 2010, Pinent 2008, Miyoshi 2008, Kratky 2014]; adipose tissue (high expression level of ATGL) [Zimmermann 2009]; cardiac muscle [Zimmermann 2009, Kratky 2014]; liver [Zimmermann 2009, Chiu 2010, Kratky 2014]; macrophage [Zimmermann 2009, Kratky 2014, Radovic 2012]; skeletal muscle (in type I fibers) [Zimmermann 2009]; testis [Zimmermann 2009]; white adipose tissue [Zimmermann 2009, Kratky 2014, Radovic 2012]; preadipocyte [Liu 2009]; adipose tissue [Chiu 2010, Miyoshi 2008]; adipose tissue (HSL and ATGL) [Zechner 2009]; adrenal gland (HSL) [Zechner 2009]; cardiac muscle (HSL and ATGL) [Zechner 2009]; liver (HSL and ATGL) [Zechner 2009]; abundant expression of HSL [Zechner 2009]; ovary (HSL) [Zechner 2009]; retinal pigment epithelium (ATGL is highly expressed in the pigment epithelium and can be found on the plasma membrane) [Zechner 2009]; skeletal muscle (HSL and ATGL) [Zechner 2009]; brain [Kratky 2014]; brown adipose tissue [Kratky 2014, Radovic 2012]; INS-1 823/13 cell [Kratky 2014]
Post-translational modification in Mus musculus: glycoprotein (posttranslational regulation by N-glycosylation at Asn79 and Asn489) [Dolinsky 2004]
Variants in Mus musculus: a perilipin-regulation mutant shows increased enzyme activity in adipose tissue and increased lipolysis leading to lean mice [Dolinsky 2004]; knockdown of ATGL in 3T3-L1 cells by siRNA transfection, the cells show decreased lipolysis [Kershaw 2006]; ATGL-/- mice are obese, exhibit impaired thermogenesis, oxidize more carbohydrate, and die prematurely due to cardiac dysfunction. ATGL-/- mice developed heart failure due to myocardial fibrosis and a mechanical contraction defect, thereby reducing their life span. HSL-/- mice show defective beta-adrenergic stimulated lipolysis, protection against high-fat diet-induced obesity, and possible impairments in insulin secretion. Phenotypes, overview [Watt 2009]; ATGL-deficiency decreases the release of fatty acids from white adipose tissue by about 70% in response to isoproterenol treatment, and this decreased lipolytic rate results in substantially reduced plasma fatty acid levels in ATGL-KO mice. Moreover, ATGL deficient mice are extremely cold-sensitive. Upon fasting, they reduce their oxygen consumption and drop their body temperature, phenotype, overview [Zimmermann 2009]; hepatic lipase deficiency reduces body fate stores and reduces adipose tissue macrophage content, fully prevents development of hepatic steatosis, and is consistent with reduced inflammation and a lean phenotype, overview [Chiu 2010]; genotyping and gene expression analysis of ATGL-/- and and HSL-/- mice, overview. Lipid metabolism up-regulation in ATGL-/- mice and down-regulation in HSL-/- mice [Pinent 2008]; HSL-directed shRNAi does not significantly alter basal glycerol or fatty acid release when compared with control. ATGL-directed shRNAi significantly decreases both glycerol and fatty acid release in the absence of Peri A. Knockdown of ATGL dramatically increases triacyl glyceride storage compared with control both in the absence or presence of Peri A. In contrast, knockdown of HSL does not alter triacyl glyceride storage significantly regardless of Peri A expression [Miyoshi 2008]; HSL knockout mice are not overweight or obese. To the contrary, with increased age, they have reduced white adipose tissue weight and are resistant to genetically or diet-induced obesity. HSL-deficient adipocytes respond to beta-adrenergic stimulation and, compared with control mice, exhibit only a moderate decrease in their capacity to release fatty acid. Importantly, HSL deficiency results in diacylglyceride accumulation in several tissues. Phenotypes of ATGL-deficient and HSL-deficient mice, overview [Zechner 2009]
Subunits in Mus musculus: secondary and three-dimensional structure analysis, overview [Dolinsky 2004]; comparison of primary structures of the human and murine ATGL, overview [Zechner 2009]
pH optimum in Mus musculus: 7 (assay at) [Van Bennekum 2000]
Temperature optimum in Mus musculus: 23 °C (assay at) [Van Bennekum 2000]
Cloning in Mus musculus: DNA and amino acid sequence determination and analysis, the genes encoding the enzyme are located on chromosome 8 within a cluster of carboxylesterase genes, genetic organization, expression analysis [Dolinsky 2004]; overexpression of ATGL in 3T3-L1 cells via retroviral infection system, the cells show increased lipolysis [Kershaw 2006]; expression of ATGL and HSL in Peri A-deficient and wild-type mouse embryonic fibroblasts [Miyoshi 2008]; the Atgl gene Pnpla2 contains nine exons and spans a region of approximately 6 kb on chromosome 7F5 [Zechner 2009]; expressed in in Cos-7 cells [Eichmann 2012]
Purification in Mus musculus: partial from pancreas [Van Bennekum 2000]; from liver microsomes [Dolinsky 2004]
Reaction and mechanism in Diutina rugosa: triacylglycerol + H2O = diacylglycerol + a carboxylate (the catalytic triad consists of Ser, His, and Asp residues, as for serine proteases) [Maruyama 2003]; triacylglycerol + H2O = diacylglycerol + a carboxylate (the catalytic triad is formed by Ser209, Glu341, and His449, structure-function relationship and reaction mechanism, substrate binding, activity occurs via an interfacial activation process, a water-lipid interface is required for activity) [Akoh 2004]
Natural substrates and products in Diutina rugosa: enzyme regulation [Akoh 2004]; tributyrin + H2O <=> dibutyrin + butyrate [Akoh 2004]; triolein + H2O <=> diolein + oleate [Akoh 2004]
Substrates and products in Diutina rugosa: 4-nitrophenyl caprylate + H2O -> 4-nitrophenol + caprylate (preferred substrate of lipase A) [Sharma 2001]; 4-nitrophenyl laurate + H2O -> 4-nitrophenol + laurate (preferred substrate of lipase B) [Sharma 2001]; rac 2-(4-chlorophenoxy)propanoic acid + n-butanol -> ? (esterification reaction, in n-heptane) [Sharma 2001]; sulcatol + fatty acid -> ? (esterification reaction, in toluene) [Sharma 2001]; tributyrin + H2O -> dibutyrin + butyrate [Sharma 2001, Maruyama 2003]; racemic butyl 2-(4-ethylphenoxy)propionate + H2O -> 2-(4-ethylphenoxy)propionate + butanol (modified enzyme shows reduced activity and 15fold increased enantioselectivity) [Ueji 2003]; enzyme does not possess protease activity and does not hydrolyze peptide bonds, no activity with N-benzoyl-L-tyrosine 4-nitroanilide [Maruyama 2003]; triacetin + H2O -> diacetin + acetic acid [Pernas 2001]; 4-nitrophenyl butyrate + H2O -> 4-nitrophenol + butyrate [Chang 2006a, Chang 2006b]; 4-nitrophenyl caproate + H2O -> 4-nitrophenol + caproate (good substrate) [Chang 2006a]; 4-nitrophenyl caprylate + H2O -> 4-nitrophenol + caprylate [Chang 2006a]; 4-nitrophenyl decanoate + H2O -> 4-nitrophenol + decanoate (good substrate) [Chang 2006a]; 4-nitrophenyl laurate + H2O -> 4-nitrophenol + laurate (best substrate) [Chang 2006a]; 4-nitrophenyl myristate + H2O -> 4-nitrophenol + myristate [Chang 2006a]; 4-nitrophenyl palmitate + H2O -> 4-nitrophenol + palmitate (lower activity) [Chang 2006a]; 1,2-O-dilauryl-rac-glycero-3-glutaric resorufin ester + H2O -> ? (commercial chromogenic lipase substrate) [Akoh 2004]; substrate specificities of wild-type and mutant isozymes, possible reactions are hydrolysis, direct esterification, acidolysis, alcoholysis, ester-interchange, and glycerolysis [Akoh 2004]; 4-nitrophenyl palmitate + H2O -> 4-nitrophenol + palmitate [Perez 2007, Miranda 2011]; olive oil + H2O -> ? [Perez 2007, Pinheiro 2008]; 2-(4-chlorophenoxy)acetic acid ethyl ester + H2O -> ? (the enantioselectivity of the hydrolysis of the 2-substituted-aryloxyacetic ester is increased by addition of isopropanol or DMSO as co-solvents) [Ammazzalorso 2008]; 2-n-butyl-2-(4-chlorophenoxy)acetic acid ethyl ester + H2O -> ? (the enantioselectivity of the hydrolysis of the 2-substituted-aryloxyacetic ester is increased by addition of isopropanol or DMSO as co-solvents) [Ammazzalorso 2008]; 2-phenyl-2-(4-chlorophenoxy)acetic acid ethyl ester + H2O -> ? (the enantioselectivity of the hydrolysis of the 2-substituted-aryloxyacetic ester is increased by addition of isopropanol or DMSO as co-solvents) [Ammazzalorso 2008]
Substrates and products in Diutina rugosa: the enantioselectivity of the hydrolysis of three different 2-substituted-aryloxyacetic esters is increased by addition of isopropanol or DMSO [Ammazzalorso 2008]; canola oil + H2O -> ? [Pinheiro 2008]; soybean oil + H2O -> ? [Pinheiro 2008]; glycerol + caprylate -> ? (esterification) [Lumor 2008]; tricaprylin + H2O -> dicaprylin + caprylate [Lumor 2008]; high linoleic sunflower oil + H2O -> ? [Utsugi 2009]; high oleic sunflower oil + H2O -> ? [Utsugi 2009]; the enzyme uses olive oil as substrate [Yesiloglu 2011]; in the conversion of babassu oil into alkyl esters, butanol gives the highest conversion (79.35%). Babassu oil consists of 3.5% caprylic, 4.5% capric, 44.7% lauric, 17.5% myristic, 9.7% palmitic, 3.1% stearic, 15.2% oleic, and 1.8% linoleic acid [Miranda 2011]; dextran T40 + vinyl acetate -> ? (when vinyl acetate is used as acyl donor, percent modification of DexT40 increases from 31.8% to 60.5% in the presence of enzyme) [Kaewprapan 2011]; dextran T40 + vinyl acrylate -> ? (acylation with vinyl crotonate to DexT40 in DMSO demonstrates modification of 74.3% with addition of enzyme, compared to 25.5% without biocatalyst) [Kaewprapan 2011]; dextran T40 + vinyl crotonate -> ? (acylation with vinyl crotonate to DexT40 in DMSO demonstrates modification of 25.0% with addition of enzyme, compared to 0% without biocatalyst) [Kaewprapan 2011]; dextran T40 + vinyl decanoate -> ? (native lipase, pH-adjusted lipase, pH-adjusted lipase co-lyophilized with 18-crown-6 ether, and the lipase stepwise addition reaction display 3%, 49%, 64% and 96% conversion, respectively) [Kaewprapan 2011]; dextran T40 + vinyl laurate -> ? (enzymatic modification of DexT40 causes notably high extent of modification between 40 and 50%, as compared to less than 3% without enzyme) [Kaewprapan 2011]; dextran T40 + vinyl methacrylate -> ? (acylation with vinyl crotonate to DexT40 in DMSO demonstrates modification of 51.2% with addition of enzyme, compared to 1.7% without biocatalyst) [Kaewprapan 2011]; dextran T40 + vinyl pivalate -> ? [Kaewprapan 2011]; dextran T40 + vinyl propionate -> ? (the enzyme accelerates the reaction with vinyl propionate up to 58.6% compared to 8.2% without enzyme) [Kaewprapan 2011]; lipase AY has the loose regioselectivity toward 2-OH and 3-OH in the glucose unit of dextran [Kaewprapan 2011]
Metals and ions in Diutina rugosa: Mn2+ (2.3fold activation at 10 mM) [Chang 2006b]; the enzyme is not affected by Ca2+, EDTA, Mg2+, Ag+, ammmonium sulfate, NaCl, NaN3, and Cu2+ at 1-10 mM [Chang 2006b]
Activators (+) in Diutina rugosa: Brij (slight inhibition of wild-type enzyme, and slight activation of the mutant N-fused enzyme at 1 mM) [Chang 2006b]; sodium taurocholate (55% inhibition of wild-type enzyme and slight activation of the mutant N-fused enzyme at 1 mM) [Chang 2006b]
Inhibitors (-) in Diutina rugosa: oleic acid (inhibits enzyme production, product inhibition) [Sharma 2001]; sodium deoxycholate (isozymes Lip3 and Lip1, inhibition kinetics) [Pernas 2001]; no inhibition by Tween 80, Brij35, Triton X-100, 3-[(3-cholamidopropyl)dimethylammonio]-1-propane sulfonic acid, and sodium taurocholate at 0.1-1.0% w/v [Chang 2006a]; SDS (98% inhibition at 0.1% w/v) [Chang 2006a]; Tween 20 (18-19% inhibition at 0.1-1.0% w/v) [Chang 2006a]; Brij (slight inhibition of wild-type enzyme, and slight activation of the mutant N-fused enzyme at 1 mM) [Chang 2006b]; CHAPS (complete inhibition of both wild-type and mutant N-fused enzymes at 1 mM) [Chang 2006b]; PMSF (about 40% inhibition at 10 mM, 20% at 1 mM) [Chang 2006b]; SDS (complete inhibition of both wild-type and mutant N-fused enzymes at 0.1 mM) [Chang 2006b]; sodium taurocholate (55% inhibition of wild-type enzyme and slight activation of the mutant N-fused enzyme at 1 mM) [Chang 2006b]; Triton X-100 (strong inhibition of both wild-type and mutant N-fused enzymes at 1 mM) [Chang 2006b]; Tween 20 (over 90% inhibition of both wild-type and mutant N-fused enzymes at 1 mM) [Chang 2006b]; Tween 80 (about 30% inhibition of both wild-type and mutant N-fused enzymes at 1 mM) [Chang 2006b]; ethanol [Miranda 2011]
KM in Diutina rugosa: kinetics [Pernas 2001]; 0.136 mM for 4-nitrophenyl palmitate (pH 7.0, 37°C, enzyme immobilized with glutaraldehyde) [Perez 2007]; 0.158 mM for 4-nitrophenyl palmitate (pH 7.0, 37°C, enzyme immobilized with sodium metaperiodate) [Perez 2007]; 0.17 mM for 4-nitrophenyl palmitate (pH 7.0, 37°C, free enzyme) [Perez 2007]; 0.274 mM for 4-nitrophenyl palmitate (pH 7.0, 37°C, enzyme immobilized with carbonyldiimidazole) [Perez 2007]; kinetics in presence and absence of organic co-solvents [Ammazzalorso 2008]; 0.00017 mM for 4-nitrophenyl palmitate (free enzyme, pH 7.0, 37°C) [Miranda 2011]; 0.08923 mM for 4-nitrophenyl palmitate (immobilized enzyme, pH 7.0, 37°C) [Miranda 2011]
Specific activity in Diutina rugosa: 910 µmol/min/mg (purified Lip3 monomer) [Pernas 2001]; 1030 µmol/min/mg (purified Lip3 dimer) [Pernas 2001]; 1500 µmol/min/mg (purified Lip1 dimer) [Pernas 2001]; 6.4 µmol/min/mg (recombinant enzyme in culture medium) [Chang 2006a]; 7200 µmol/min/mg (purified recombinant enzyme, substrate 4-nitrophenyl laurate) [Chang 2006a]; activity of immobilized enzyme using different immobilization agents, overview [Perez 2007]; 974 µmol/min/mg (commercially available purified enzyme preparation) [Perez 2007]; 67.5 µmol/min/mg (purified recombinant modified N-fused LIP3, substrate 4-nitrophenyl butyrate, pH 7.0, 37°C) [Chang 2006b]; 82.6 µmol/min/mg (purified recombinant wild-type LIP3, substrate 4-nitrophenyl butyrate, pH 7.0, 37°C) [Chang 2006b]; 4.32 µmol/min/mg (free enzyme, at 60°C) [Lumor 2008]; 5.79 µmol/min/mg (immobilized on Sephadex G-25, at 60°C) [Lumor 2008]; 13.75 µmol/min/mg (immobilized on Duolite A7, at 60°C) [Lumor 2008]; 22.84 µmol/min/mg (immobilized on Celite 545, at 60°C) [Lumor 2008]
Expression in Diutina rugosa: up-regulated (removal of the N-terminus and the regional codon optimization of the lip2 gene fragment at the 5' end can greatly increase the expression level of recombinant LIP2 in the Pichia pastoris pastoris system) [Chang 2011]
Source tissue in Diutina rugosa: cell culture (submerged batch culture) [Sharma 2001]; commercial preparation (contains several isozymes) [Akoh 2004]; expression analysis of different isozymes [Akoh 2004]; commercial preparation [Perez 2007]
Post-translational modification in Diutina rugosa: glycoprotein (isozymes are glycoproteins, major glycosylation site is Asn351, other sites are Asn291 and Asn314, dependent on the isozyme, overview) [Akoh 2004]
Variants in Diutina rugosa: lipase is modified by substitution with diverse side chain groups, overview, lipase MY modified with a benzyloxycarbonyl group, modified enzyme shows reduced activity and 15fold increased enantioselectivity [Ueji 2003]; construction of a regional synthetic lip1 gene for improved expression in Pichia pastoris, overview [Chang 2006a]; conversion by site-directed mutagenesis of most leucine triplets to serine, because the yeast cells do not use universal codons for leucine coding, which hinders improvement of isozymes for specific biocatalysis, overview [Akoh 2004]; N314Q (site-sirected mutagenesis, the mutation of the glycosylation site destabilizes the enzyme and affects the enzyme activity) [Akoh 2004]; N351Q (site-sirected mutagenesis, the mutation of the glycosylation site destabilizes the enzyme and affects the enzyme activity) [Akoh 2004]; the enzyme is immobilized on chemically modified wood cellulignin from Eucaliptus grandis by covalent binding using different activating agents such as carbonyldiimidazole, glutaraldehyde and sodium metaperiodate, method development and immobilization reaction mechanisms, overview [Perez 2007]; the 18 nonuniversal serine codons of the lip3 gene are converted into universal serine codons by means of an overlap extension PCR-based multiple-site-directed mutagenesis to express an active recombinant LIP3 in Pichia pastoris, removal of additional N-terminal peptide in front of the lip3 gene by PCR, production yield of codon-optimized N-fused lip3 is 69fold increased compared to the non-codon-optimized enzyme [Chang 2006b]
Subunits in Diutina rugosa: dimer (2 * 60000, Lip3, SDS-PAGE) [Pernas 2001]; monomer (1 * 60000, Lip3, SDS-PAGE) [Pernas 2001]; study of dimerisation process of lipase isozymes, isozyme Lip3 exists in a dimeric and a monomeric form [Pernas 2001]; x * 60000, recombinant enzyme, SDS-PAGE [Chang 2006a]; three-diemensional structure analysis, structure-function relationship, substrate binding [Akoh 2004]
Molecular weight in Diutina rugosa: 43000 Da (monomeric Lip3, gel filtration) [Pernas 2001]; 60000 Da (1 * 60000, Lip3, SDS-PAGE) [Pernas 2001]; 60000 Da (2 * 60000, Lip3, SDS-PAGE) [Pernas 2001]; 117000 Da (dimeric Lip3, gel filtration) [Pernas 2001]; 60000 Da (x * 60000, recombinant enzyme, SDS-PAGE) [Chang 2006a]
pH optimum in Diutina rugosa: 6.9 (assay at) [Ueji 2003]; 7 (assay at) [Maruyama 2003, Pernas 2001]; 7 (recombinant enzyme) [Chang 2006a]; 7 (free enzyme) [Perez 2007, Yesiloglu 2011]; 7-8.5 (immobilized enzyme dependent on the immobilization agent, overview) [Perez 2007]; 7.4 (assay at) [Ammazzalorso 2008]; 4-6 [Chang 2006b]; 7 [Utsugi 2009]; 8.5 (Al2O3-immobilized enzyme) [Yesiloglu 2011]; 7 (immobilized enzyme) [Miranda 2011]; 8 (free enzyme) [Miranda 2011]
pH range in Diutina rugosa: 3-9 (inactive at pH 10.0, pH profile, overview) [Chang 2006b]
Temperature optimum in Diutina rugosa: 37 °C (assay at) [Ueji 2003, Ammazzalorso 2008, Chang 2006b]; 25 °C (assay at) [Maruyama 2003]; 30 °C (assay at) [Pernas 2001]; 40 °C (recombinant enzyme) [Chang 2006a]; 37 °C (free enzyme) [Perez 2007]; 40-50 °C (immobilized enzyme dependent on the immobilization agent, overview) [Perez 2007]; 37 °C (lipase OF) [Utsugi 2009]; 45 °C (lipase AYS) [Utsugi 2009]; 35 °C (free enzyme) [Yesiloglu 2011]; 40 °C (Al2O3-immobilized enzyme) [Yesiloglu 2011]; 37 °C (free enzyme, there is a rapid decrease of activity at temperatures above 37°C (about 70% and 40% residual activity at 40°C and 60°C, respectively)) [Miranda 2011]; 55 °C (immobilized enzyme) [Miranda 2011]
Temperature range in Diutina rugosa: 10-90 °C [Chang 2006b]
pI in Diutina rugosa: 5.8 (Lip3 monomer, isoelectric focusing) [Pernas 2001]
pH stability in Diutina rugosa: 4-6 (14 h, 95-100% remaining activity) [Chang 2006a]; 3-9 (16 h, 37°C, purified recombinant enzyme, 54% of maximal activity at pH 3.0, 52.5% at pH 9.0, inactivation at pH 10.0, completely stabel at pH 8.0, overview) [Chang 2006b]
Thermal stability in Diutina rugosa: 30-40 °C (10 min, recombinant enzyme, pH 7.0, stable at, inactivation above) [Chang 2006a]; 37-90 °C (10 min) [Chang 2006b]; 5-70 °C (the free enzyme shows full activity after 1 h at 5°C, about 80% activity at 25-35°C, about 65% activity at 40-45°C, about 50% activity at 50°C and is completely inactive after 1 h at 60°C. The immobilized lipase holds approximately 30% activity at 55°C, while the free lipase remains less than 10%) [Yesiloglu 2011]; 55 °C (free enzyme at 55°C shows a half-life of 0.38 h, maintaining 20% of its original activity after 1 h, whereas the half-life of the immobilized lipase at this temperature is 0.82 h) [Miranda 2011]
Stability in Diutina rugosa: the hydrolytic activity improves significantly upon immobilization, immobilization on Celite 545 produces the highest increase in hydrolytic activity [Lumor 2008]; following immobilization by covalent attachment on hydrous niobium oxide, the enzyme exhibits improved storage stability and performs better at higher incubation temperatures. In addition, the enzyme retains most of its catalytic efficiency after successive operational cycles. For the esterification reaction of butanol with butyric acid (24 h, 37°C), a slow decrease in the esterification activity is verified (25%) after ten recycles (240 h), which corresponds to a half-life of 406 h [Miranda 2011]
Storage in Diutina rugosa: 4°C, Al2O3-immobilized lipase in 50 mM phosphate buffer (pH 8.0), the immobilized lipase retains 90% of its catalytic activity [Yesiloglu 2011]; 4°C, free enzyme in 50 mM phosphate buffer (pH 8.0), over a period of 4 months, the activity o the free enzyme gradually decreases to 50% [Yesiloglu 2011]; 4°C, niobium oxide-immobilized enzyme, 60 days, the activity decreases by 80% [Miranda 2011]
Organic solvents in Diutina rugosa: n-heptane (the purified enzyme is less active in dry n-heptane than the crude preparation, but the addition of a small amount of water dramatically activates the purified enzyme but not the crude one) [Sharma 2001]; toluene (catalyzes the esterification of sulcatol and fatty acids in toluene) [Sharma 2001]
Cloning in Diutina rugosa: isozyme gene lip1, synthetically synthesized in an optimized nucleotide sequence to avoid the interference that occurs in heterologous expression of the native gene due to unusual codon usage, functional overexpression in Pichia pastoris of the synthetic gene, expression in Candida maltosa, a related yeast with the same codon usage, secretion in active form to the culture medium [Sharma 2001]; gene lip1, expression in Pichia pastoris, culture condition and codon optimization for improved expression, secretion of the recombinant enzyme, overview [Chang 2006a]; expression of LIP gene encoded wild-type and mutant isozymes in Saccharomyces cerevisiae and Pichia pastoris [Akoh 2004]; gene lip3, subcloning in Escherichia coli strain DH5alpha, expression of wild-type enzyme and of genetically modified, active codon-optimized LIP3 lipase in Pichia pastoris strain SMD168H [Chang 2006b]; expressed in Pichia pastoris, removal of the N-terminus and the regional codon optimization of the lip2 gene fragment at the 5' end can greatly increase the expression level of recombinant LIP2 in the Pichia pastoris pastoris system [Chang 2011]
Purification in Diutina rugosa: recombinant secreted enzyme 25.6fold from Pichia pastoris by hydrophobic interaction chromatography [Chang 2006a]; purification isozymes from commercial preparations [Akoh 2004]; recombinant wild-type LIP3 10.3fold and genetically modified, active codon-optimized LIP3 16.1fold from Pichia pastoris strain SMD168H [Chang 2006b]

Enzyme: EC 3.1.1.3: triacylglycerol lipase.
Names used in Mus musculus: pancreatic triglyceride lipase [Van Bennekum 2000]; PTL [Van Bennekum 2000]; hormone-sensitive lipase [Dolinsky 2004, Miyoshi 2008]; HSL [Dolinsky 2004, Pinent 2008, Miyoshi 2008, Zechner 2009]; TGH [Dolinsky 2004]; triacylglycerol hydrolase [Dolinsky 2004]; adipose triglyceride lipase [Kershaw 2006, Zimmermann 2009, Liu 2009, Miyoshi 2008, Zechner 2009, Kratky 2014, Radovic 2012, Eichmann 2012]; ATGL [Kershaw 2006, Watt 2009, Zimmermann 2009, Liu 2009, Pinent 2008, Miyoshi 2008, Zechner 2009, Kratky 2014, Radovic 2012, Eichmann 2012]; endothelial lipase [Goodman 2009]; lipase [Kobayashi 2008]; adipose TG lipase [Watt 2009]; desnutrin [Zimmermann 2009]; TG hydrolase [Zimmermann 2009, Zechner 2009]; TG lipase [Zimmermann 2009]; hepatic lipase [Chiu 2010]; adipocyte triglyceride lipase [Pinent 2008]; hormone sensitive lipase [Pinent 2008, Zechner 2009]
Protein in Diutina rugosa: dimorphic yeast, several lipase isoforms encoded by the lip1 gene family [Sharma 2001]; lipase MY modified with a benzyloxycarbonyl group [Ueji 2003]; type VII, commercial product [Maruyama 2003]; 2 isoenzymes Lip1 and Lip3 [Pernas 2001]; LIP1 (P20261) (LIP1 precrusor; i.e. Candida cylindracea, gene lip1) [Chang 2006a]; formerly Candida cylindracea, several LIP genes, several isozymes [Akoh 2004]; studied in [Perez 2007, Ammazzalorso 2008, Pinheiro 2008, Lumor 2008, Utsugi 2009, Yesiloglu 2011, Miranda 2011, Chang 2011, Kaewprapan 2011]; LIP3 (P32947) (LIP3 precursor; i.e. Candida cylindracea, gene lip3, isozyme LIP3) [Chang 2006b]

References:
[Van Bennekum 2000] Van Bennekum, A.M.; Fisher, E.A.; Blaner, W.S.; Harrison, E.H. Hydrolysis of retinyl esters by pancreatic triglyceride lipase (2000), Biochemistry, 39, 4900-4906.
[Sharma 2001] Sharma, R.; Chisti, Y.; Banerjee, U.C. Production, purification, characterization, and applications of lipases (2001), Biotechnol. Adv., 19, 627-662.
[Ueji 2003] Ueji, S.i.; Ueda, A.; Tanaka, H.; Watanabe, K.; Okamoto, T.; Ebara, Y. Chemical modification of lipases with various hydrophobic groups improves their enantioselectivity in hydrolytic reactions (2003), Biotechnol. Lett., 25, 83-87.
[Maruyama 2003] Maruyama, T.; Nakajima, M.; Kondo, H.; Kawasaki, K.; Seki, M.; Goto, M. Can lipases hydrolyze a peptide bond? (2003), Enzyme Microb. Technol., 32, 655-657.
[Pernas 2001] Pernas, M.A.; Lopez, C.; Rua, M.L.; Hermoso, J. Influence of the conformational flexibility on the kinetics and dimerization process of two Candida rugosa lipase isoenzymes (2001), FEBS Lett., 501, 87-91.
[Dolinsky 2004] Dolinsky, V.W.; Gilham, D.; Alam, M.; Vance, D.E.; Lehner, R. Triacylglycerol hydrolase: role in intracellular lipid metabolism (2004), Cell. Mol. Life Sci., 61, 1633-1651.
[Kershaw 2006] Kershaw, E.E.; Hamm, J.K.; Verhagen, L.A.; Peroni, O.; Katic, M.; Flier, J.S. Adipose triglyceride lipase: function, regulation by insulin, and comparison with adiponutrin (2006), Diabetes, 55, 148-157.
[Chang 2006a] Chang, S.W.; Lee, G.C.; Shaw, J.F. Codon optimization of Candida rugosa lip1 gene for improving expression in Pichia pastoris and biochemical characterization of the purified recombinant LIP1 lipase (2006), J. Agric. Food Chem., 54, 815-822.
[Akoh 2004] Akoh, C.C.; Lee, G.C.; Shaw, J.F. Protein engineering and applications of Candida rugosa lipase isoforms (2004), Lipids, 39, 513-526.
[Perez 2007] Perez, V.H.; da Silva, G.S.; Gomes, F.M.; de Castro, H.F. Influence of the functional activating agent on the biochemical and kinetic properties of Candida rugosa lipase immobilized on chemically modified cellulignin (2007), Biochem. Eng. J., 34, 13-19.
[Ammazzalorso 2008] Ammazzalorso, A.; Amoroso, R.; Bettoni, G.; De Filippis, B.; Fantacuzzi, M.; Giampietro, L.; Maccallini, C.; Tricca, M.L. Candida rugosa lipase-catalysed kinetic resolution of 2-substituted-aryloxyacetic esters with dimethylsulfoxide and isopropanol as additives (2008), Chirality, 20, 115-118.
[Chang 2006b] Chang, S.W.; Lee, G.C.; Shaw, J.F. Efficient production of active recombinant Candida rugosa LIP3 lipase in Pichia pastoris and biochemical characterization of the purified enzyme (2006), J. Agric. Food Chem., 54, 5831-5838.
[Pinheiro 2008] Pinheiro, R.C.; Soares, C.M.; de Castro, H.F.; Moraes, F.F.; Zanin, G.M. Response surface methodology as an approach to determine optimal activities of lipase entrapped in sol-gel matrix using different vegetable oils (2008), Appl. Biochem. Biotechnol., 146, 203-214.
[Goodman 2009] Goodman, K.B.; Bury, M.J.; Cheung, M.; Cichy-Knight, M.A.; Dowdell, S.E.; Dunn, A.K.; Lee, D.; Lieby, J.A.; Moore, M.L.; Scherzer, D.A.; Sha, D.; Suarez, D.P.; Murphy, D.J.; Harpel, M.R.; Manas, E.S.; McNulty, D.E.; Annan, R.S.; Matico, R.E.; Schwartz, B.K.; Trill, J.J.; Sweitzer, T.D.; Wang, D.Y.; Keller, P.M.; Krawie, K.r.a.w.i.e.c. Discovery of potent, selective sulfonylfuran urea endothelial lipase inhibitors (2009), Bioorg. Med. Chem. Lett., 19, 27-30.
[Lumor 2008] Lumor, S.E.; Akoh, C.C. Esterification and hydrolytic activities of Candida rugosa lipase isoform 1 (LIP1) immobilized on Celite 545, Duolite A7, and Sephadex G-25 (2008), J. Agric. Food Chem., 56, 10396-10398.
[Utsugi 2009] Utsugi, A.; Kanda, A.; Hara, S. Lipase specificity in the transacylation of triacylglycerin (2009), J. Oleo Sci., 58, 123-132.
[Kobayashi 2008] Kobayashi, K.; Yamada, K.; Murata, T.; Hasegawa, T.; Takano, F.; Koga, K.; Fushiya, S.; Batkhuu, J.; Yoshizaki, F. Constituents of Rhodiola rosea showing inhibitory effect on lipase activity in mouse plasma and alimentary canal (2008), Planta Med., 74, 1716-1719.
[Watt 2009] Watt, M.J. Triglyceride lipases alter fuel metabolism and mitochondrial gene expression (2009), Appl. Physiol. Nutr. Metab., 34, 340-347.
[Zimmermann 2009] Zimmermann, R.; Lass, A.; Haemmerle, G.; Zechner, R. Fate of fat: the role of adipose triglyceride lipase in lipolysis (2009), Biochim. Biophys. Acta, 1791, 494-500.
[Liu 2009] Liu, L.F.; Purushotham, A.; Wendel, A.A.; Koba, K.; DeIuliis, J.; Lee, K.; Belury, M.A. Regulation of adipose triglyceride lipase by rosiglitazone (2009), Diabetes Obes. Metab., 11, 131-142.
[Chiu 2010] Chiu, H.K.; Qian, K.; Ogimoto, K.; Morton, G.J.; Wisse, B.E.; Agrawal, N.; McDonald, T.O.; Schwartz, M.W.; Dichek, H.L. Mice lacking hepatic lipase are lean and protected against diet-induced obesity and hepatic steatosis (2010), Endocrinology, 151, 993-1001.
[Pinent 2008] Pinent, M.; Hackl, H.; Burkard, T.R.; Prokesch, A.; Papak, C.; Scheideler, M.; Haemmerle, G.; Zechner, R.; Trajanoski, Z.; Strauss, J.G. Differential transcriptional modulation of biological processes in adipocyte triglyceride lipase and hormone-sensitive lipase-deficient mice (2008), Genomics, 92, 26-32.
[Miyoshi 2008] Miyoshi, H.; Perfield, J.W.; Obin, M.S.; Greenberg, A.S. Adipose triglyceride lipase regulates basal lipolysis and lipid droplet size in adipocytes (2008), J. Cell. Biochem., 105, 1430-1436.
[Zechner 2009] Zechner, R.; Kienesberger, P.C.; Haemmerle, G.; Zimmermann, R.; Lass, A. Adipose triglyceride lipase and the lipolytic catabolism of cellular fat stores (2009), J. Lipid Res., 50, 3-21.
[Yesiloglu 2011] Yesiloglu, Y.; Sit, L. Biochemical properties of free and immobilized Candida rugosa lipase onto Al2O3: a comparative study (2011), Artif. Cells Blood Substit. Immobil. Biotechnol., 39, 247-251.
[Miranda 2011] Miranda, M.; Urioste, D.; Andrade Souza, L.T.; Mendes, A.A.; de Castro, H.F. Assessment of the morphological, biochemical, and kinetic properties for Candida rugosa lipase immobilized on hydrous niobium oxide to be used in the biodiesel synthesis (2011), Enzyme Res., 2011, 216435.
[Chang 2011] Chang, S.W.; Li, C.F.; Lee, G.C.; Yeh, T.; Shaw, J.F. Engineering the expression and biochemical characteristics of recombinant Candida rugosa LIP2 lipase by removing the additional N-terminal peptide and regional codon optimization (2011), J. Agric. Food Chem., 59, 6710-6719.
[Kaewprapan 2011] Kaewprapan, K.; Wongkongkatep, J.; Panbangred, W.; Phinyocheep, P.; Marie, E.; Durand, A.; Inprakhon, P. Lipase-catalyzed synthesis of hydrophobically modified dextrans: activity and regioselectivity of lipase from Candida rugosa (2011), J. Biosci. Bioeng., 112, 124-129.
[Kratky 2014] Kratky, D.; Obrowsky, S.; Kolb, D.; Radovic, B. Pleiotropic regulation of mitochondrial function by adipose triglyceride lipase-mediated lipolysis (2014), Biochimie, 96, 106-112.
[Radovic 2012] Radovic, B.; Aflaki, E.; Kratky, D. Adipose triglyceride lipase in immune response, inflammation, and atherosclerosis (2012), Biol. Chem., 393, 1005-1011.
[Eichmann 2012] Eichmann, T.O.; Kumari, M.; Haas, J.T.; Farese, R.V.; Zimmermann, R.; Lass, A.; Zechner, R. Studies on the substrate and stereo/regioselectivity of adipose triglyceride lipase, hormone-sensitive lipase, and diacylglycerol-O-acyltransferases (2012), J. Biol. Chem., 287, 41446-41457.